C8x-C8y:*-C2y:C8y+C8y-C8y+C8y
KEGG reaction class RC02379 (atom-type changes at the reaction centre, the different atoms and the matched atoms)

Substrate-product pairs
  Flaviolin / 3,8'-Biflaviolin

Reactions
  2 Flaviolin + 2 Reduced ferredoxin + 2 H+ + Oxygen <=> 3,8'-Biflaviolin + 2 Oxidized ferredoxin + 2 H2O (R08913)

Orthologs
  biflaviolin synthase [EC:1.14.19.69] (K13074)
  biflaviolin synthase [EC:1.14.19.69] (K19628)
